Mtnr1b
Organism: Mus musculus
Protein name: Melatonin receptor type 1B

Ligands in cell-cell communication lists:
- Aanat (Serotonin N-acetyltransferase): listed by Baccin 2020, Cain 2020, LIANA mouse consensus, NicheNet v1; other ligand; curators' verdict: not expressed; PMID 12943195
- Gnai2 (Guanine nucleotide-binding protein G(i) subunit alpha-2): listed by Baccin 2020, Cain 2020, CellTalkDB, LIANA mouse consensus; membrane ligand; curators' verdict: not expressed; PMID 17215244
- Copa (Coatomer subunit alpha): listed by LIANA mouse consensus, NicheNet v1, Yuzwa 2016; predicted
- Agt (Angiotensinogen): listed by NicheNet v1; predicted
- Anxa1 (Annexin A1): listed by NicheNet v1; predicted
- Apln (Apelin): listed by NicheNet v1; predicted
- App (Amyloid-beta precursor protein): listed by NicheNet v1; predicted
- C3 (Complement C3): listed by NicheNet v1; predicted
- Ccl19 (C-C motif chemokine 19): listed by NicheNet v1; predicted
- Ccl20 (C-C motif chemokine 20): listed by NicheNet v1; predicted
- Ccl21a (C-C motif chemokine 21a): listed by NicheNet v1; predicted
- Ccl25 (C-C motif chemokine 25): listed by NicheNet v1; predicted
- Ccl28 (C-C motif chemokine 28): listed by NicheNet v1; predicted
- Ccl5 (C-C motif chemokine 5): listed by NicheNet v1; predicted
- Cdh11 (Cadherin-11): listed by NicheNet v1; predicted
- Cdh13 (Cadherin-13): listed by NicheNet v1; predicted
- Cdh4 (Cadherin-4): listed by NicheNet v1; predicted
- Cort (Cortistatin): listed by NicheNet v1; predicted
- Cxcl1 (Growth-regulated alpha protein): listed by NicheNet v1; predicted
- Cxcl10 (C-X-C motif chemokine 10): listed by NicheNet v1; predicted
- Cxcl11 (C-X-C motif chemokine 11): listed by NicheNet v1; predicted
- Cxcl12 (Stromal cell-derived factor 1): listed by NicheNet v1; predicted
- Cxcl13 (C-X-C motif chemokine 13): listed by NicheNet v1; predicted
- Cxcl16 (C-X-C motif chemokine 16): listed by NicheNet v1; predicted
- Cxcl2 (C-X-C motif chemokine 2): listed by NicheNet v1; predicted
- Cxcl5 (C-X-C motif chemokine 5): listed by NicheNet v1; predicted
- Cxcl9 (C-X-C motif chemokine 9): listed by NicheNet v1; predicted
- Gal (Galanin peptides): listed by NicheNet v1; predicted
- Gm13306: listed by NicheNet v1; predicted
- Gmfb (Glia maturation factor beta): listed by NicheNet v1; predicted
- Hc: listed by NicheNet v1; predicted
- Hebp1 (Heme-binding protein 1): listed by NicheNet v1; predicted
- Insl5 (Insulin-like peptide INSL5): listed by NicheNet v1; predicted
- Kng1 (Kininogen-1): listed by NicheNet v1; predicted
- Lrpap1 (Alpha-2-macroglobulin receptor-associated protein): listed by NicheNet v1; predicted
- Melatonin: listed by MEBOCOST; metabolite receptor; PMID 28708046, 19651812, 25132852, 25160745, 33220095, 31901302, 29590381, 26440713
- Melatonin (made or released through Asmt): listed by CellChatDB v2; Melatonin signalling; non-protein signaling; PMID 26484897
- Nms (Neuromedin-S): listed by NicheNet v1; predicted
- Nmu (Neuromedin-U): listed by NicheNet v1; predicted
- Npb (Neuropeptide B): listed by NicheNet v1; predicted
- Npw: listed by NicheNet v1; predicted
- Npy (Pro-neuropeptide Y): listed by NicheNet v1; predicted
- Pdyn (Proenkephalin-B): listed by NicheNet v1; predicted
- Penk (Proenkephalin-A): listed by NicheNet v1; predicted
- Pf4 (Platelet factor 4): listed by NicheNet v1; predicted
- Pmch (Pro-MCH): listed by NicheNet v1; predicted
- Pnoc (Prepronociceptin): listed by NicheNet v1; predicted
- Pomc (Pro-opiomelanocortin): listed by NicheNet v1; predicted
- Ppbp: listed by NicheNet v1; predicted
- Ppy (Pancreatic polypeptide prohormone): listed by NicheNet v1; predicted
- Ptgs2 (Prostaglandin G/H synthase 2): listed by NicheNet v1; predicted
- Pyy (Peptide YY): listed by NicheNet v1; predicted
- Rln3 (Relaxin-3): listed by NicheNet v1; predicted
- Saa1 (Serum amyloid A-1 protein): listed by NicheNet v1; predicted
- Sst (Somatostatin): listed by NicheNet v1; predicted
- Tenm3 (Teneurin-3): listed by NicheNet v1; predicted